Ortholog: sodium/potassium-transporting ATPase subunit beta-1-interacting protein
KEGG ortholog K22735
Symbol: NKAIN

## Functional classification
  KEGG Orthology (KO) > Brite Hierarchies > Protein families: signaling and cellular processes > Transporters
  Transporters > Other transporters > Accessory factors involved in transport

## Genes in model organisms
  Homo sapiens (human): NKAIN4, NKAIN2, NKAIN3, NKAIN1
  Mus musculus (house mouse): Nkain3, Nkain2, Nkain4, Nkain1
  Drosophila melanogaster (fruit fly): NKAIN
  Caenorhabditis elegans (nematode): gldi-7
  Rattus norvegicus (rat): Nkain2, Nkain4, Nkain1, Nkain3
  Danio rerio (zebrafish): nkain4, nkain2, nkain1, nkain5

## Cross-references
  TC: 8.A.118.1

## References
  Gorokhova S et al. A novel family of transmembrane proteins interacting with beta subunits of the Na,K-ATPase. Hum Mol Genet 16:2394-410 (2007) doi:10.1093/hmg/ddm167
